optn (ZFIN:ZDB-GENE-030131-8103)
Organism: Danio rerio
Type: Gene Ontology causal activity model

Annotated activities:
- optn acts causally upstream of or within vesicle localization [PMID 25329564]
- optn acts causally upstream of or within axonogenesis [PMID 23178947]